Pathway: urea degradation
Organism: Helicobacter pylori (strain J99 / ATCC 700824) (Campylobacter pylori J99)

Class: Nitrogen metabolism

Sub-pathway: CO(2) and NH(3) from urea (urease route)
Step 1 of 1: Urease subunit alpha, gene ureA (jhp_0068), UniProt Q9ZMZ4, EC 3.5.1.5
  urea + 2 H2O + H(+) = hydrogencarbonate + 2 NH4(+) [RHEA:20557]
  Evidence for the pathway: by sequence model
Step 1 of 1: Urease subunit beta, gene ureB (jhp_0067), UniProt P69997, EC 3.5.1.5
  urea + 2 H2O + H(+) = hydrogencarbonate + 2 NH4(+) [RHEA:20557]
  Cofactors: Ni cation
  Location: Cytoplasm
  Evidence for the pathway: by sequence model
